Relations of Homo sapiens DEFB1 in Comparative Toxicogenomics Database, through Pathway Commons
Gene-to-gene relations here were derived automatically, often by joining two papers through a shared chemical. They need not mean that one gene acts on the other.

DEFB1 is affected by 17beta-estradiol [PMID 20660070]; 2,3,7,8-tetrachlorodibenzodioxine [PMID 19692669, 19770486, 20106945, 32109520]; Arsenic [PMID 18511430, 32525701]; CGP 52608 [PMID 28238834]; Gold [PMID 28433809]; O-methyleugenol [PMID 32234424]; aflatoxin B1 [PMID 27153756]; aristolochic acid A [PMID 33212167]; azaspiracid [PMID 28939011]; belinostat [PMID 27188386]; benzo[a]pyrene [PMID 19770486, 20106945, 21964900, 27901495, 32234424]; beta-naphthoflavone [PMID 19737606]; bis(2-chloroethyl) sulfide [PMID 25102026]; butanal [PMID 26079696]; calcitriol [PMID 26485663]; cisplatin [PMID 27392435]; copper(II) sulfate [PMID 19549813]; cyclosporin A [PMID 20106945, 21865292]; entinostat [PMID 27188386]; hydrogen peroxide [PMID 20044591]; menadione [PMID 20044591]; perfluorooctane-1-sulfonic acid [PMID 32588087]; phenobarbital [PMID 19159669, 23091169]; poly(ethylene imine) [PMID 28433809]; progesterone [PMID 20660070].
DEFB1 is affected by silicon dioxide [PMID 25895662]; sodium arsenite [PMID 17350061, 25879800, 29301061, 34032870]; troglitazone [PMID 19140230, 21515302, 25572481]; zoledronic acid [PMID 24714768].
DEFB1 is in a complex with RORA.